Kinase: Gsk3a (glycogen synthase kinase 3 alpha)
Species: Oryctolagus cuniculus
Database: PhosphoSitePlus kinase-substrate dataset
Notation: residue and position, then seven residues on each side, with modifiable residues in lower case

Substrates (1):
- PPP1R2 (protein phosphatase 1 regulatory inhibitor subunit 2): T73 MKIDEPStPYHSMIG in IPP-2 (in vitro, rat kinase)
